AWAT2, acyl-CoA wax alcohol acyltransferase 2 (Macaca mulatta)

Lipid-related gene in the LIPID MAPS Proteome Database (LMP013860). Gene ID 696451. UniProt F7EZC1.

Alternate names: acyl-CoA wax alcohol acyltransferase 2;
Map Location: chromosome:X
KEGG pathways: Retinol metabolism; Vitamin digestion and absorption
GO function: transferase activity, transferring acyl groups other than amino-acyl groups (IEA)
GO process: wax biosynthetic process (IEA)
GO component: endoplasmic reticulum membrane (IEA)
Domains: Diacylglycerol acyltransferase